UDP-N-acetyl-alpha-D-glucosamine biosynthesis in Salmonella gallinarum (strain 287/91 / NCTC 13346)

Class: Nucleotide-sugar biosynthesis

Sub-pathway: N-acetyl-alpha-D-glucosamine 1-phosphate from alpha-D-glucosamine 6-phosphate (route II)
Step 2 of 2: Bifunctional protein GlmU, gene glmU (SG3571), UniProt B5RFW6, EC 2.7.7.23, 2.3.1.157
  alpha-D-glucosamine 1-phosphate + acetyl-CoA = N-acetyl-alpha-D-glucosamine 1-phosphate + CoA + H(+) [RHEA:13725]
  N-acetyl-alpha-D-glucosamine 1-phosphate + UTP + H(+) = UDP-N-acetyl-alpha-D-glucosamine + diphosphate [RHEA:13509]
  Cofactors: Mg(2+)
  Location: Cytoplasm
  Function: Catalyzes the last two sequential reactions in the de novo biosynthetic pathway for UDP-N-acetylglucosamine (UDP-GlcNAc). The C-terminal domain catalyzes the transfer of acetyl group from acetyl coenzyme A to glucosamine-1-phosphate (GlcN-1-P) to produce N-acetylglucosamine-1-phosphate (GlcNAc-1-P), which is converted into UDP-GlcNAc by the transfer of uridine 5-monophosphate (from uridine 5-triphosphate), a reaction catalyzed by the N-terminal domain.
  Evidence for the pathway: by sequence model

Sub-pathway: UDP-N-acetyl-alpha-D-glucosamine from N-acetyl-alpha-D-glucosamine 1-phosphate
Step 1 of 1: Bifunctional protein GlmU, gene glmU (SG3571), UniProt B5RFW6, EC 2.7.7.23, 2.3.1.157
  alpha-D-glucosamine 1-phosphate + acetyl-CoA = N-acetyl-alpha-D-glucosamine 1-phosphate + CoA + H(+) [RHEA:13725]
  N-acetyl-alpha-D-glucosamine 1-phosphate + UTP + H(+) = UDP-N-acetyl-alpha-D-glucosamine + diphosphate [RHEA:13509]
  Cofactors: Mg(2+)
  Location: Cytoplasm
  Evidence for the pathway: by sequence model
